Regulation of cardiac muscle hypertrophy enabled by hhatla Drer
GO-CAM causal activity model. Organism: Danio rerio.

Activities:
1. activity of hhatla [PMID 33052609]
   is causally upstream of or within regulation of cardiac muscle hypertrophy [PMID 33052609]

2. activity of hhatla [PMID 33052609]
   is causally upstream of or within regulation of calcineurin-mediated signaling [PMID 33052609]

Gene products: hhatla